Organism: Homo sapiens
Source: CORUM
Cell line: HEK293 cells
Purification: bioluminescence resonance energy transfer; coimmunoprecipitation
Reference: PMID 22200678

Subunits (2):
- OPRK1 (opioid receptor kappa 1): Kappa-type opioid receptor
- APLNR (apelin receptor): Apelin receptor

Complex: APLNR-OPRK1 complex
Apelin receptor (APJ) and kappa opioid receptor (KOR) are members of the family A of G protein-coupled receptors (GPCRs). These two receptors are involved in the central nervous system regulation of the cardiovascular system. In APJ and KOR stably transfected HEK293 cells, treatment with APJ ligand apelin-13 or KOR ligand dynorphinA (1-13) resulted in higher phosphorylation levels of extracellular-regulated kinases 1/2 (ERK1/2) compared to HEK293 cells transfected with either APJ or KOR alone. The siRNA knockdown of either APJ or KOR receptor in human umbilical vein endothelial cells (HUVECs) resulted in significant reduction of the apelin-13 induced ERK activation. Human APJ forms a heterodimer with KOR and leads to increased PKC and decreased protein kinase A activity leading to a significant increase in cell proliferation (PMID: 22200678).
Functions: G protein-coupled receptor signaling pathway; G protein-coupled opioid receptor signaling pathway; apelin receptor signaling pathway
